A drug

Properties
  Formula: C16H15FN4O
  Exact mass: 298.1230
  Mol weight: 298.31

Efficacy
  Antineoplastic

Targets
  PARP1
  PARP2
  PARP3

Pathways of the targets
  Base excision repair (hsa03410)
  Apoptosis (hsa04210)
  Necroptosis (hsa04217)

Class
  Antineoplastic
  DG02942  PARP inhibitor

The drug described above: Pamiparib (USAN/INN)
KEGG drug D11426

Classification
  Anatomical Therapeutic Chemical (ATC) classification > L ANTINEOPLASTIC AND IMMUNOMODULATING AGENTS > L01 ANTINEOPLASTIC AGENTS > L01X OTHER ANTINEOPLASTIC AGENTS > L01XK Poly (ADP-ribose) polymerase (PARP) inhibitors > L01XK06 Pamiparib
  Drug groups > Antineoplastic > DG02942  PARP inhibitor
  Target-based classification of drugs > Enzymes > Transferases (EC2) > Pentosyltransferases > PARP1
  Target-based classification of drugs > Enzymes > Transferases (EC2) > Pentosyltransferases > PARP2
  Target-based classification of drugs > Enzymes > Transferases (EC2) > Pentosyltransferases > PARP3

Comment
  ATC code: L01XK06

Cross-references
  CAS: 1446261-44-4
  PubChem: 384585403
  PDB-CCD: DS9[PDBj]
